Dbac_0104 - Desulfovibrionales
Desulfovibrionales, RegPrecise 3

Biological process: Metabolite transport
Regulator family: TetR
Regulator type: Transcription factor
Genomes: Desulfomicrobium baculatum DSM 4028 (4 genes); Desulfovibrio salexigens DSM 2638 (4 genes); Desulfovibrio magneticus RS-1 (5 genes)
Most common sites: AAGTGAACACTTGTTCACAT, AAGTGAACGATCGTTAACTA, AAGTTAAAGTGAATTCACAT, AAGTGAATTCACATTCACAT, AAGTGAACACGCGTTAACGC, TTGTGAACCGGTGTTAACTT

Regulated gene orthologs, most conserved first:
- acrA (efflux transporter, RND family, MFP subunit): 2 of 3 genomes (Dbac_0103, DMR_28410)
- acrB (RND efflux system, inner membrane transporter CmeB): 1 of 3 genomes (DMR_28420)
